FAR1 regulon
Arabidopsis thaliana, AGRIS AtRegNet

Regulator gene: AT4G15090, fatty acid reductase 1

Activated targets (2):
- ABI5 (AT2G36270), Basic-leucine zipper (bZIP) transcription factor family protein: direct, Tang et al.
- ELF4 (AT2G40080), EARLY FLOWERING-like protein (DUF1313): direct, Li et al.
